Data on one enzyme class from the literature (BRENDA)
Reaction: (S)-2-amino-6-oxohexanoate + holo-[LYS2 peptidyl-carrier-protein] + NADP+ = L-2-aminoadipyl-[LYS2 peptidyl-carrier-protein] + NADPH + H+

Ford, R.A.; Bhattacharjee, J.K. Molecular properties of the lys1+ gene and the regulation of.alpha-aminoadipate reductase in Schizosaccharomyces pombe (1995), Curr. Genet., 28, 131-137.
Organisms: Schizosaccharomyces pombe, Schizosaccharomyces pombe 972
Inhibitors (-): L-lysine (enzyme from Schizosaccharomyces pombe is more sensitive to feedback inhibition by lysine in vitro than the enzyme of Saccharomyces cerevisiae) [Schizosaccharomyces pombe]
Expression: activity from cells grown in lysine-supplemented minimal or YEPD media is less than the activity of cells grown in minimal medium [Schizosaccharomyces pombe]

Ehmann, D.E.; Gehring, A.M.; Walsh, C.T. Lysine biosynthesis in Saccharomyces cerevisiae: mechanism of alpha-aminoadipate reductase (Lys2) involves posttranslational phosphopantetheinylation by Lys5 (1999), Biochemistry, 38, 6171-6177.
Organisms: Saccharomyces cerevisiae
Substrates and products: adipate + NADPH + H+ + ATP -> adipate semialdehyde + NADP+ + AMP + diphosphate; D-2-aminoadipate + NADPH + H+ + ATP -> (R)-2-amino-6-oxohexanoate + NADP+ + AMP + diphosphate; L-2-aminoadipate + NADPH + H+ + ATP -> (S)-2-amino-6-oxohexanoate + NADP+ + AMP + diphosphate; S-carboxymethyl-L-cysteine + NADPH + H+ + ATP -> S-formylmethyl-L-cysteine + NADP+ + AMP + diphosphate
KM: 0.43 mM for S-carboxymethyl-L-cysteine (pH 8.8, 37°C); 0.47 mM for L-2-aminoadipate (pH 8.8, 37°C); 0.62 mM for NADPH (pH 8.8, 37°C); 2.7 mM for D-2-aminoadipate (pH 8.8, 37°C); 10 mM for adipate (pH 8.8, 37°C)
kcat: 0.0045 s-1 for adipate (pH 8.8, 37°C); 0.63 s-1 for D-2-aminoadipate (pH 8.8, 37°C); 6 s-1 for S-carboxymethyl-L-cysteine (pH 8.8, 37°C); 41.7 s-1 for L-2-aminoadipate (pH 8.8, 37°C)
kcat/KM: 0.0005 mM-1 s-1 for adipate (pH 8.8, 37°C); 0.23 mM-1 s-1 for D-2-aminoadipate (pH 8.8, 37°C); 14 mM-1 s-1 for S-carboxymethyl-L-cysteine (pH 8.8, 37°C); 88.3 mM-1 s-1 for L-2-aminoadipate (pH 8.8, 37°C)
Post-translational modification: side-chain modification (residue Ser880 is modified by phosphopantetheinylate, leading to activiation of the enzyme. Protein Lys5 catalyzes the modification using coenzyme A)
Subunits: x * 155000, calculated
Molecular weight: 155000 Da (x * 155000, calculated)
Cloning: expression in ERscherichia coli

Hijarrubia, M.J.; Aparicio, J.F.; Casqueiro, J.; Martin, J.F. Characterization of the lys2 gene of Acremonium chrysogenum encoding a functional.alpha-aminoadipate activating and reducing enzyme (2001), Mol. Gen. Genet., 264, 755-762.
Organisms: Acremonium chrysogenum, Acremonium chrysogenum ATCC 48272
Substrates and products: L-2-aminoadipate + NADPH + H+ + ATP -> (S)-2-amino-6-oxohexanoate + NADP+ + AMP + diphosphate [Acremonium chrysogenum, Acremonium chrysogenum ATCC 48272]
Cofactors: no activity with NADH [Acremonium chrysogenum]; NADPH [Acremonium chrysogenum]

Guo, S.; Evans, S.A.; Wilkes, M.B.; Bhattacharjee, J.K. Novel posttranslational activation of the LYS2-encoded.alpha-aminoadipate reductase for biosynthesis of lysine and site-directed mutational analysis of conserved amino acid residues in the activation domain of Candida albicans (2001), J. Bacteriol., 183, 7120-7125.
Organisms: Candida albicans
Post-translational modification: side-chain modification (alpha-aminoadipate reductase Lys2 is posttranslationally activated by phosphopantetheinyl transferase Lys5 which transfers a phosphopantetheinyl group from coenzyme A to Lys2. Activation is required for catalytic activity)
Variants: G881E (conserved residue in the posttranslational activation domain LGGHSI, less than 50% of wild-type activity); G882R (conserved residue in the posttranslational activation domain LGGHSI, loss of activity); G882S (conserved residue in the posttranslational activation domain LGGHSI, loss of activity); H883R (conserved residue in the posttranslational activation domain LGGHSI, strong reduction of activity); I885L G881E (conserved residue in the posttranslational activation domain LGGHSI, less than 50% of wild-type activity); S884A (conserved residue in the posttranslational activation domain LGGHSI, loss of activity); S884F (conserved residue in the posttranslational activation domain LGGHSI, loss of activity)
Subunits: x * 150000, SDS-PAGE
Molecular weight: 150000 Da (x * 150000, SDS-PAGE)
Cloning: expression in Escherichia coli

Hijarrubia, M.J.; Aparicio, J.F.; Martin, J.F. Domain structure characterization of the multifunctional alpha-aminoadipate reductase from Penicillium chrysogenum by limited proteolysis. Activation of alpha-aminoadipate does not require the peptidyl carrier protein box or the reduction domain (2003), J. Biol. Chem., 278, 8250-8256.
Organisms: Penicillium chrysogenum
Substrates and products: L-2-aminoadipate + NADPH + H+ + ATP -> (S)-2-amino-6-oxohexanoate + NADP+ + AMP + diphosphate; no substrates: adipic acid, DL-diaminopimelic acid, L-glutamate; S-carboxymethyl-L-cysteine + NADPH + H+ + ATP -> ? + NADP+ + AMP + diphosphate (20fold lower activity than with L-2-aminoadipate)
Metals and ions: Mg2+ (absolutely required for activity, optimal concentration 10 mM); Mn2+ (can partly replace Mg2+, leading to 60% of maximum activity with Mg2+); no activity with Ca2+, Co2+, Hg2+, Cu2+
Inhibitors (-): EDTA (5 mM, 75% inhibition)
KM: 0.16 mM for NADPH (pH 9.0, 30°C); 1.3 mM for ATP (pH 9.0, 30°C); 1.4 mM for L-2-aminoadipate (pH 9.0, 30°C)
kcat: 1.1 s-1 for L-2-aminoadipate (pH 9.0, 30°C)
Subunits: monomer (1 * 155000, SDS-PAGE, 1 * 154800, calculated)
Molecular weight: 154800 Da (1 * 155000, SDS-PAGE, 1 * 154800, calculated); 155000 Da (1 * 155000, SDS-PAGE, 1 * 154800, calculated); 171000 Da (gel filtration)
pH optimum: 9
pH range: 7.5-9.5
Temperature optimum: 25-29 °C
Temperature range: 30 °C (rapid loss of activity above)
Thermal stability: 30 °C (1h, 20% loss of activity); 37 °C (15 min, 50% loss of activity)
Storage: -20°C, stable; 4°C, stable

Guo, S.; Bhattacharjee, J.K. Site-directed mutational analysis of the novel catalytic domains of alpha-aminoadipate reductase (Lys2p) from Candida albicans (2003), Mol. Genet. Genomics, 269, 271-279.
Organisms: Candida albicans
Substrates and products: (S)-2-amino-6-oxohexanoate + NADP+ + AMP + diphosphate presence of ATP and Mg2+ required; products: L-2-aminoadipate + NADPH + H+ + ATP
Cofactors: NADPH
Metals and ions: MgCl2 required
Variants: A459G 106% of the alpha-aminoadipate reductase activity of wild-type enzyme; A475G 109% of the alpha-aminoadipate reductase activity of wild-type enzyme; A979G 94% of the alpha-aminoadipate reductase activity of wild-type enzyme; D461E 4% of the alpha-aminoadipate reductase activity of wild-type enzyme; D461N no alpha-aminoadipate reductase activity; D466E 15% of the alpha-aminoadipate reductase activity of wild-type enzyme; E420T 101% of the alpha-aminoadipate reductase activity of wild-type enzyme; F415Y 71% of the alpha-aminoadipate reductase activity of wild-type enzyme; F452L 6% of the alpha-aminoadipate reductase activity of wild-type enzyme; F452V 45% of the alpha-aminoadipate reductase activity of wild-type enzyme; F468L 96% of the alpha-aminoadipate reductase activity of wild-type enzyme; F982L 4% of the alpha-aminoadipate reductase activity of wild-type enzyme; F982V no alpha-aminoadipate reductase activity; G418A 31% of the alpha-aminoadipate reductase activity of wild-type enzyme; G418V no alpha-aminoadipate reductase activity; G421A 75% of the alpha-aminoadipate reductase activity of wild-type enzyme; G425A 99% of the alpha-aminoadipate reductase activity of wild-type enzyme; G474A 41% of the alpha-aminoadipate reductase activity of wild-type enzyme; G978A 2% of the alpha-aminoadipate reductase activity of wild-type enzyme; G978S no alpha-aminoadipate reductase activity; G981A no alpha-aminoadipate reductase activity; G981V no alpha-aminoadipate reductase activity; G984A 3% of the alpha-aminoadipate reductase activity of wild-type enzyme; G984S no alpha-aminoadipate reductase activity; H460R no alpha-aminoadipate reductase activity; I422V 92% of the alpha-aminoadipate reductase activity of wild-type enzyme; I463L no alpha-aminoadipate reductase activity; I987V 92% of the alpha-aminoadipate reductase activity of wild-type enzyme; K424R 26% of the alpha-aminoadipate reductase activity of wild-type enzyme; K424T 3% of the alpha-aminoadipate reductase activity of wild-type enzyme; K451Q 58% of the alpha-aminoadipate reductase activity of wild-type enzyme; K451R no alpha-aminoadipate reductase activity; K535Q 94% of the alpha-aminoadipate reductase activity of wild-type enzyme; L446I 71% of the alpha-aminoadipate reductase activity of wild-type enzyme; L471V 89% of the alpha-aminoadipate reductase activity of wild-type enzyme; L983V 31% of the alpha-aminoadipate reductase activity of wild-type enzyme; M440L 99% of the alpha-aminoadipate reductase activity of wild-type enzyme; P423V 51% of the alpha-aminoadipate reductase activity of wild-type enzyme; P462A 2% of the alpha-aminoadipate reductase activity of wild-type enzyme; P462S no alpha-aminoadipate reductase activity; Q464E 17% of the alpha-aminoadipate reductase activity of wild-type enzyme; Q511E 31% of the alpha-aminoadipate reductase activity of wild-type enzyme; Q511L 129% of the alpha-aminoadipate reductase activity of wild-type enzyme; R465K 2% of the alpha-aminoadipate reductase activity of wild-type enzyme; R465S no alpha-aminoadipate reductase activity; S417A 10% of the alpha-aminoadipate reductase activity of wild-type enzyme; S417T 82% of the alpha-aminoadipate reductase activity of wild-type enzyme; S419A 16% of the alpha-aminoadipate reductase activity of wild-type enzyme; S419T no alpha-aminoadipate reductase activity; S456T 59% of the alpha-aminoadipate reductase activity of wild-type enzyme; S985A 85% of the alpha-aminoadipate reductase activity of wild-type enzyme; T416A no alpha-aminoadipate reductase activity; T416S 35% of the alpha-aminoadipate reductase activity of wild-type enzyme; T469S 80% of the alpha-aminoadipate reductase activity of wild-type enzyme; T506A 49% of the alpha-aminoadipate reductase activity of wild-type enzyme; T506S no alpha-aminoadipate reductase activity; T534A 103% of the alpha-aminoadipate reductase activity of wild-type enzyme; T977S 70% of the alpha-aminoadipate reductase activity of wild-type enzyme; T980S 28% of the alpha-aminoadipate reductase activity of wild-type enzyme
Variants: V426L 64% of the alpha-aminoadipate reductase activity of wild-type enzyme; V529I 117% of the alpha-aminoadipate reductase activity of wild-type enzyme
Cloning: mutant enzymes expressed in Escherichia coli BL21

Guo, S.; Bhattacharjee, J.K. Posttranslational activation, site-directed mutation and phylogenetic analyses of the lysine biosynthesis enzymes alpha-aminoadipate reductase Lys1p (AAR) and the phosphopantetheinyl transferase Lys7p (PPTase) from Schizosaccharomyces pombe (2004), Yeast, 21, 1279-1288.
Organisms: Schizosaccharomyces pombe
Post-translational modification: side-chain modification (enzyme Lys1 is active when expressed in Escherichia coli and exhibits significant alpha-aminoadipate reductase activity without the addition of CoA or Schizosaccharomyces pombe phosphopantetheinyl transferase)
Variants: G910A (mutation in the activation domain (IGGHSI), no activity); enzyme Lys1 is active when expressed in Escherichia coli and exhibits significant alpha-aminoadipate reductase activity without the addition of CoA or Schizosaccharomyces pombe phosphopantetheinyl transferase; S913A (mutation in the activation domain (IGGHSI), no activity); S913T (mutation in the activation domain (IGGHSI), no activity)
Cloning: expression in Escherichia coli

Yan, H.; He, P.; Cheng, H.R.; Shen, A.; Jiang, N. Cloning, sequencing and characterization of the alpha-aminoadipate reductase gene (LYS2) from Saccharomycopsis fibuligera (2007), Yeast, 24, 189-199.
Organisms: Saccharomycopsis fibuligera, Saccharomycopsis fibuligera PD70
Activators (+): growth on medium containing lysine as the sole nitrogen source [Saccharomycopsis fibuligera]
Inhibitors (-): alpha-aminoadipate (inhibitory effect can be reversed by adding methionine) [Saccharomycopsis fibuligera]
Cloning: expression of the ORF of the Saccharomycopsis fibuligera alpha-aminoadipate reductase gene (LYS2) in a lys2- strain of Saccharomyces cerevisiae [Saccharomycopsis fibuligera]
Application: the sequence of the Saccharomycopsis fibuligera alpha-aminoadipate reductase gene Lys2p has the highest identity of 53% with the AAR of Candida albicans SC5314 and an identity of 51% with that of Saccharomyces cerevisiae. Expression of the ORF of SfLYS2 in a lys2- strain of Saccharomyces cerevisiae can functionally complement the lysine mutant of the Saccharomyces cerevisiae strain. Cloning of SfLYS2 may provide a general tool in developing genetics-based studies not only with Saccharomycopsis fibuligera but also with Saccharomyces cerevisiae [Saccharomycopsis fibuligera]

Lu, Y.; Mach, R.; Affenzeller, K.; Kubicek, C. Regulation of alpha-aminoadipate reductase from Penicillium chrysogenum in relation to the flux from alpha-aminoadipate into penicillin biosynthesis (1992), Can. J. Microbiol., 38, 758-763.
Organisms: Penicillium chrysogenum
Substrates and products: in strains Q176, D6/1014/A, and P2, the enzyme exhibits decreasing affinity for alpha-aminoadipate with increasing capacity of the respective strain to produce penicillin
Inhibitors (-): L-lysine (in strains Q176, D6/1014/A, and P2, in vivo activity of alpha-aminoadipate reductase from superior penicillin producer strains is more strongly inhibited by lysine, and this is related to their ability to accumulate increased amounts of alpha-aminoadipate, and hence penicillin)

Affenzeller, K.; Jaklitsch, W.; Hönlinger, C.; Kubicek, C. Lysine biosynthesis in Penicillium chrysogenum is regulated by feedback inhibition of alpha-aminoadipate reductase (1989), FEMS Microbiol. Lett., 58, 293-297.
Organisms: Penicillium chrysogenum
Substrates and products: L-2-aminoadipate + NADPH + H+ + ATP -> (S)-2-amino-6-oxohexanoate + NADP+ + AMP + diphosphate
Inhibitors (-): L-lysine (competitive with respect to alpha-aminoadipate. Presence of Lysine inhibits incorporation of alpha-aminoadipate into protein-bound lysine)
Ki: 0.26 mM for L-lysine (pH not specified in the publication, temperature not specified in the publication)
KM: 0.06 mM for NADPH (pH not specified in the publication, temperature not specified in the publication); 0.3 mM for L-2-aminoadipate (pH not specified in the publication, temperature not specified in the publication); 0.65 mM for ATP (pH not specified in the publication, temperature not specified in the publication)

Kalb, D.; Lackner, G.; Rappe, M.; Hoffmeister, D. Activity of alpha-aminoadipate reductase depends on the N-terminally extending domain (2015), ChemBioChem, 16, 1426-1430 .
Organisms: Gelatoporia subvermispora
Natural substrates and products: L-2-aminoadipate + NADPH + H+ + ATP -> (S)-2-amino-6-oxohexanoate + NADP+ + AMP + diphosphate
Cofactors: ATP (required); NADPH
Function: metabolism (the enzyme is involved in the fungal de novo L-lysine biosynthesis via ATP- and NADPH-dependent reduction of the intermediate L-alpha-aminoadipic acid into L-alpha-aminoadipate 6-semialdehyde as a multifunctional aminoacyl-adenylate-forming reductase, pathway overview); the enzyme has a multidomain composition but features a unique domain of elusive function, termed the adenylation activating (ADA) domain, that extends the reductase N-terminally. The activity of alpha-aminoadipate reductase and A domain depends on the N-terminally extending domain. ADA domain sequence comparison and protein interaction analysis, homology modeling, overview; physiological function (L-alpha-aminoadipic acid reductases catalyze the ATP- and NADPH-dependent reduction of L-alpha-aminoadipic acid to the corresponding 6-semialdehyde during fungal L-lysine biosynthesis)
Variants: truncated enzymes based on NPS3, the L-alpha-aminoadipic acid reductase of the basidiomycete Ceriporiopsis subvermispora, lacking the ADA domain either partially or entirely are tested for activity in vitro, together with an ADA-adenylation didomain and the ADA domain-less adenylation domain
Subunits: the enzyme has a multidomain composition but features a unique domain of elusive function, termed the adenylation activating (ADA) domain, that extends the reductase N-terminally. The activity of alpha-aminoadipate reductase depends on the N-terminally extending domain
Molecular weight: 132600 Da (about, recombinant truncated enzyme, sequence calculation)
Cloning: recombinant expression of N-terminally His6-tagged truncated NPS3 enzyme mutant lacking the 247 amino acids of the N-terminal ADA domain from pET21a-based expression plasmid pMR1, recombinant expression of N-terminally His6-tagged truncated NPS3 enzyme mutant lacking the 152 amino acids of the N-terminal ADA domain from expression plasmid pDK22, and recombinant expression of the 102.8 kDa ADA-A didomain (lacking the C-terminal 515 amino acids) and the 75.7 kDa standalone NPS3A domain, respectively, in which the first 247 and terminal 515 amino acids are absent, from plasmids pDK24 and pDK25, both based on expression vector pET28a, all in Escherichia coli strain KRX
Purification: recombinant His-tagged truncated enzyme mutants from Escherichia coli strain KRX by nickel affinity chromatography and gel filtration

Donzelli, B.; Turgeon, B.; Gibson, D.; Krasnoff, S. Disruptions of the genes involved in lysine biosynthesis, iron acquisition, and secondary metabolisms affect virulence and fitness in Metarhizium robertsii (2017), Fungal Genet. Biol., 98, 23-34 .
Organisms: Metarhizium robertsii, Metarhizium robertsii ARSEF 2575
Function: malfunction (enzyme-deficient mutants are defective in the biosynthesis of all known polyketides and nonribosomal peptides and hypersensitive to both iron depletion and oxidative stress. Enzyme disruption reduces germination speed on insect cuticles and results in significant loss of virulence. Enzyme inactivation slightly reduces mycelium hydrophobicity and has no significant effect on conidium hydrophobicity) [Metarhizium robertsii]

Enzyme: EC 1.2.1.95: L-2-aminoadipate reductase.
Class: Oxidoreductases > Acting on the aldehyde or oxo group of donors > With NAD+ or NADP+ as acceptor
Synonyms: AAR, alpha-AAR, alpha-aminoadipate reductase, L-alpha-aminoadipic acid reductase, Lys1+, LYS2, Nps3
KEGG pathways: Biosynthesis of secondary metabolites; Lysine biosynthesis
Ford 1995, Protein: lys1 (P40976) [Schizosaccharomyces pombe, Schizosaccharomyces pombe 972]
Ford 1995, Names used: Lys1+ [Schizosaccharomyces pombe]
Ehmann 1999, Protein: LYS2 (P07702)
Ehmann 1999, Names used: LYS2
Hijarrubia 2001, Protein: Q9HDP9 [Acremonium chrysogenum, Acremonium chrysogenum ATCC 48272]
Hijarrubia 2001, Names used: LYS2 [Acremonium chrysogenum]
Guo 2001, Protein: LYS2 (Q12572)
Guo 2001, Names used: LYS2
Hijarrubia 2003, Names used: alpha-AAR
Guo 2003, Protein: LYS2 (Q12572)
Guo 2003, Names used: alpha-aminoadipate reductase
Guo 2004, Protein: lys1 (P40976)
Yan 2007, Protein: lys2 (Q1W284) [Saccharomycopsis fibuligera, Saccharomycopsis fibuligera PD70]
Yan 2007, Names used: AAR [Saccharomycopsis fibuligera]; alpha-aminoadipate reductase [Saccharomycopsis fibuligera]
Kalb 2015, Protein: A0A0S2LUS1
Kalb 2015, Names used: alpha-aminoadipate reductase; L-alpha-aminoadipic acid reductase; LYS2; Nps3
Donzelli 2017, Protein: A0A0A1V264 [Metarhizium robertsii, Metarhizium robertsii ARSEF 2575]
Donzelli 2017, Names used: AAR [Metarhizium robertsii]; AarA [Metarhizium robertsii]; alpha-aminoadipate reductase [Metarhizium robertsii]